MNXR179680: R_Bc33

Reaction: diphosphate (MNXM11) + dCTP_biomass (MNXM507566) = dCTP (MNXM360)
Not balanced or not checked.
Compounds:
- diphosphate (MNXM11; chebi:33019), HO7P2, charge -3, SMILES [H]OP(=O)([O-])OP(=O)([O-])[O-]
- dCTP_biomass (MNXM507566; seedM:cpd29831)
- dCTP (MNXM360; chebi:61481), C9H12N3O13P3, charge -4, SMILES NC1=NC(=O)N([C@H]2C[C@H](O)[C@@H](COP(=O)([O-])OP(=O)([O-])OP(=O)([O-])[O-])O2)C=C1

The same reaction in each source database:
- ModelSEED rxn31140 (R_Bc33): dCTP = PPi + dCTP_biomass
